Organism: Homo sapiens
Source: HGNC, mainclass

Members (10):
COL12A1, COL14A1, COL16A1, COL19A1, COL20A1, COL21A1, COL22A1, COL9A1, COL9A2, COL9A3

Category: Fibril associated collagens with interrupted triple helices